GUSB (Homo sapiens): relations recorded in HumanCyc
Pathway Commons derived these pairs by rule from the database's reactions. Any PMIDs belong to those reactions, and may not test the pair.

GUSB catalyses a step that precedes the step catalysed by SULT1C3; SULT1E1.
GUSB controls consumption of beta-D-glucosiduronic acid.
GUSB controls production of D-glucopyranuronic acid; alcohol.